Reaction: sodium pyruvate [side 1] = sodium pyruvate [side 2]
Mass and charge balanced. Transport between compartments.
Compounds:
- sodium pyruvate (MNXM161204; chebi:50144), C3H3NaO3, charge 0, SMILES CC(=O)C(=O)[O-].[Na+]

The same reaction in each source database:
- ModelSEED: sodium pyruvate [inside] = sodium pyruvate [outside]

Names: TrnRxn_cpd26499

Source identifiers: ModelSEED rxn39205
MetaNetX MNXR182808
